Curated chemical-gene interactions, Comparative Toxicogenomics Database
Organism: organism not stated

Effects on cell and tissue processes:
- [the compound chloride results in increased abundance of the compound] promotes the reaction [INS protein affects glutamate decarboxylase activity], in Brain, Cells, Cultured (PMID 30993381)
- [the compound chloride results in increased abundance of the compound] promotes the reaction [INS protein affects lactate dehydrogenase activity], in Brain, Cells, Cultured (PMID 30993381)
- [the compound chloride results in increased abundance of the compound] promotes the reaction [INS protein affects translation], in Brain, Cells, Cultured (PMID 30993381)

Compound: trimethyltin (MeSH C046488)
